One subsystem of OptFlux repository model AraGEM, a genome-scale metabolic model of Arabidopsis thaliana: 1 reaction.

1. Bc4
   Starch_p [plastid] → Starch_biomass [biomass]

Subsystem: Starch drain